# Fructose-bisphosphate aldolase A (gene ALDOA, UniProt P04075, HMDBP00978, locus 16p11.2); also called Lung cancer antigen NY-LU-1, Muscle-type aldolase

Organism: Homo sapiens
Type: enzyme
EC: 4.1.2.13
General function: Involved in fructose-bisphosphate aldolase activity
Specific function: Plays a key role in glycolysis and gluconeogenesis. In addition, may also function as scaffolding protein (By similarity).
Domains: Glycolytic (PF00274)

## Reactions
Dihydroxyacetone phosphate + D-Erythrose 4-phosphate = Sedoheptulose 1,7-bisphosphate (experimental data; R01829)
Dihydroxyacetone phosphate + Glyceraldehyde 3-phosphate = Fructose 1,6-bisphosphate (experimental data; R01068)
reaction R01068 (experimental data)
reaction R01070 (experimental data)
reaction R01829 (experimental data)
reaction R02568 (experimental data)

## Associated metabolites
Fructose 1-phosphate; Fructose 1,6-bisphosphate; Glyceraldehyde 3-phosphate; Zinc; D-Erythrose 4-phosphate; Dihydroxyacetone phosphate (PMID 17139284, 17016423, 10592235); Sedoheptulose 1,7-bisphosphate; Glyceraldehyde

## Pathways
Fanconi-bickel syndrome (SMP00572); Fructose and mannose metabolism (map00051); Fructose and mannose metabolism (map00051); Fructose intolerance, hereditary (SMP00725); Fructose-1,6-diphosphatase deficiency (SMP00562); Fructosuria (SMP00561); Glucose-6-phosphate dehydrogenase deficiency (SMP00518); Glycogen Storage Disease Type 1A (GSD1A) or Von Gierke Disease (SMP00374); Glycogenosis, Type IA. Von gierke disease (SMP00581); Glycogenosis, Type IB (SMP00573); Glycogenosis, Type IC (SMP00574); Glycogenosis, Type VII. Tarui disease (SMP00531); glycolysis; Glycolysis / Gluconeogenesis (map00010); Glycolysis / Gluconeogenesis (map00010); Glycolysis / Gluconeogenesis (map00010); HIF-1 signaling pathway (map04066); Pentose phosphate pathway (map00030); pentose phosphate pathway; Phosphoenolpyruvate carboxykinase deficiency 1 (PEPCK1) (SMP00560); Ribose-5-phosphate isomerase deficiency (SMP00519); Transaldolase deficiency (SMP00520); Triosephosphate isomerase (SMP00563)

## Gene Ontology
Biological process: regulation of cell shape; platelet degranulation; platelet activation; muscle cell homeostasis; fructose metabolic process; fructose 1,6-bisphosphate metabolic process; ATP biosynthetic process; actin filament organization; striated muscle contraction; glycolysis; protein homotetramerization; gluconeogenesis
Cellular component: extracellular vesicular exosome; cytosol; actin cytoskeleton; I band; platelet alpha granule lumen
Function: catalytic activity; carbon-carbon lyase activity; lyase activity; fructose-bisphosphate aldolase activity; aldehyde-lyase activity
Molecular function: tubulin binding; identical protein binding; actin binding; fructose binding; fructose-bisphosphate aldolase activity
Process: glycolysis; glucose catabolic process; glucose metabolic process; hexose metabolic process; monosaccharide metabolic process; alcohol metabolic process; small molecule metabolic process; metabolic process

## References
PMID 14702039, PMID 15489334, PMID 15592455, PMID 19608861, PMID 19690332, PMID 17081983, PMID 16916647, PMID 19413330, PMID 18083107, PMID 17287340, PMID 12665801, PMID 19534553, PMID 16097034, PMID 3840020, PMID 3030757, PMID 3391172, PMID 1999195, PMID 3441006, PMID 3355497, PMID 6696436, PMID 1353685, PMID 3674018, PMID 2335208, PMID 2056525, PMID 10048322, PMID 2825199, PMID 2229018, PMID 8598869, PMID 14615364, PMID 14766013